Pathway: biotin biosynthesis
Organism: Francisella philomiragia subsp. philomiragia (strain ATCC 25017 / CCUG 19701 / FSC 153 / O#319-036)

Class: Cofactor biosynthesis

Sub-pathway: biotin from 7,8-diaminononanoate
Step 1 of 2: ATP-dependent dethiobiotin synthetase BioD, gene bioD (Fphi_1803), UniProt B0U0S6, EC 6.3.3.3
  (7R,8S)-7,8-diammoniononanoate + CO2 + ATP = (4R,5S)-dethiobiotin + ADP + phosphate + 3 H(+) [RHEA:15805]
  Cofactors: Mg(2+)
  Location: Cytoplasm
  Evidence for the pathway: by sequence model
Step 2 of 2: Biotin synthase, gene bioB (Fphi_1799), UniProt B0U0S3, EC 2.8.1.6
  (4R,5S)-dethiobiotin + (sulfur carrier)-SH + 2 reduced [2Fe-2S]-[ferredoxin] + 2 S-adenosyl-L-methionine = (sulfur carrier)-H + biotin + 2 5'-deoxyadenosine + 2 L-methionine + 2 oxidized [2Fe-2S]-[ferredoxin] [RHEA:22060]
  Cofactors: [4Fe-4S] cluster, [2Fe-2S] cluster
  Function: Catalyzes the conversion of dethiobiotin (DTB) to biotin by the insertion of a sulfur atom into dethiobiotin via a radical-based mechanism.
  Evidence for the pathway: by sequence model
